G cgb00760 in Corynebacterium glutamicum ATCC 13032
Subsystem of iCBG21FR (BioModels MODEL2102050001), a genome-scale metabolic model of Corynebacterium glutamicum ATCC 13032. It holds 18 reactions and 17 genes.

1. Cytidine hydrolase, EC 3.2.2.3, 3.2.2.8
   H2O + Cytidine -> Cytosine + D-Ribose  (cytosol)
   Genes: lcl_NC_006958_1_prot_WP_011014308_1_1324 or lcl_NC_006958_1_prot_WP_011014797_1_1875

2. Inosine hydrolase, EC 3.2.2.1, 3.2.2.2, 3.2.2.8
   H2O + Inosine -> Hypoxanthine + D-Ribose  (cytosol)
   Genes: lcl_NC_006958_1_prot_WP_011015421_1_2707

3. NAD diphosphatase, EC 3.6.1.9, 3.6.1.22
   Nicotinamide adenine dinucleotide + H2O -> AMP + 2 H+ + NMN  (cytosol)
   Genes: lcl_NC_006958_1_prot_WP_011013881_1_754 or lcl_NC_006958_1_prot_WP_011014227_1_1208

4. Nicotinamide ribonucleotide phosphohydrolase, EC 3.1.3.5, 3.1.3.-
   H2O + NMN -> N Ribosylnicotinamide + Phosphate  (cytosol)
   Genes: lcl_NC_006958_1_prot_WP_011013325_1_23

5. NAD kinase, EC 2.7.1.23
   ATP + Nicotinamide adenine dinucleotide -> H+ + ADP + Nicotinamide adenine dinucleotide phosphate  (cytosol)
   Genes: lcl_NC_006958_1_prot_WP_011014345_1_1373

6. Nicotinate D-ribonucleotide synthase (ATP), EC 2.7.1.173
   ATP + Nicotinate D-ribonucleoside -> Nicotinate D-ribonucleotide + H+ + ADP  (cytosol)
   Genes: lcl_NC_006958_1_prot_WP_011013325_1_23

7. Nicotinate-nucleotide adenylyltransferase, EC 2.7.7.1, 2.7.7.18
   Nicotinate D-ribonucleotide + H+ + ATP <-> Deamino-NAD+ + Diphosphate  (cytosol)
   Genes: lcl_NC_006958_1_prot_WP_011015061_1_2235

8. NAD synthase (nh3), EC 6.3.1.5, 6.3.5.1
   ATP + Ammonium + Deamino-NAD+ -> AMP + Nicotinamide adenine dinucleotide + H+ + Diphosphate  (cytosol)
   Genes: lcl_NC_006958_1_prot_WP_011015194_1_2413

9. Nicotinamidase, EC 3.5.1.19
   H2O + Nicotinamide -> Ammonium + Nicotinate  (cytosol)
   Genes: lcl_NC_006958_1_prot_WP_011015162_1_2366

10. Nicotinic acid mononucleotide pyrophosphorylase, EC 6.3.4.21
   ATP + Nicotinate + 5-Phospho-alpha-D-ribose 1-diphosphate + H2O -> Phosphate + Nicotinate D-ribonucleotide + ADP + Diphosphate  (cytosol)
   Genes: lcl_NC_006958_1_prot_WP_011015184_1_2398

11. NAPRTase (rev), EC 2.4.2.11
   5-Phospho-alpha-D-ribose 1-diphosphate + H+ + Nicotinate -> Nicotinate D-ribonucleotide + Diphosphate  (cytosol)
   Genes: lcl_NC_006958_1_prot_WP_011015184_1_2398

12. 5'-nucleotidase (UMP), EC 3.1.3.5
   UMP + H2O -> Uridine + Phosphate  (periplasm)
   Genes: lcl_NC_006958_1_prot_WP_011013569_1_324

13. Quinolinate synthase, EC 2.5.1.72
   Dihydroxyacetone phosphate + Iminoaspartate -> Quinolinate + 2 H2O + Phosphate  (cytosol)
   Genes: lcl_NC_006958_1_prot_WP_011014096_1_1036

14. Nicotinate-nucleotide diphosphorylase (carboxylating), EC 2.4.2.19
   Quinolinate + 5-Phospho-alpha-D-ribose 1-diphosphate + 2 H+ -> Nicotinate D-ribonucleotide + CO2 + Diphosphate  (cytosol)
   Genes: lcl_NC_006958_1_prot_WP_011014095_1_1035

15. Succinyl-coA reductase (NADPH), EC 1.2.1.76
   H+ + Succinyl-CoA + Nicotinamide adenine dinucleotide phosphate - reduced <-> Coenzyme A + Nicotinamide adenine dinucleotide phosphate + Succinic semialdehyde  (cytosol)
   Genes: lcl_NC_006958_1_prot_WP_011013348_1_51

16. Succinate-semialdehyde dehydrogenase (NAD), EC 1.2.1.16, 1.2.1.24
   Nicotinamide adenine dinucleotide + Succinic semialdehyde + H2O -> Nicotinamide adenine dinucleotide - reduced + 2 H+ + Succinate  (cytosol)
   Genes: lcl_NC_006958_1_prot_WP_011013348_1_51 or lcl_NC_006958_1_prot_WP_011015326_1_2588

17. Succinate-semialdehyde dehydrogenase (NADP), EC 1.2.1.79, 1.2.1.16
   H2O + Nicotinamide adenine dinucleotide phosphate + Succinic semialdehyde -> Succinate + 2 H+ + Nicotinamide adenine dinucleotide phosphate - reduced  (cytosol)
   Genes: lcl_NC_006958_1_prot_WP_011013348_1_51 or lcl_NC_006958_1_prot_WP_011013720_1_527 or lcl_NC_006958_1_prot_WP_011015326_1_2588

18. Uridine hydrolase, EC 3.2.2.3
   H2O + Uridine -> Uracil + D-Ribose  (cytosol)
   Genes: lcl_NC_006958_1_prot_WP_011014308_1_1324 or lcl_NC_006958_1_prot_WP_011014797_1_1875